Sodium chloride (cpd19148) in ModelSEED biochemistry

formula ClNa, charge 0; SMILES [Cl-].[Na+]; InChIKey FAPWRFPIFSIZLT-UHFFFAOYSA-M

Synonyms: NaCl

KEGG C13563; MetaCyc NACL

Formed in:
- Sodium chloride [inside] <=> Sodium chloride [outside] (rxn39173)